4,8-dimethylnonanoyl-CoA + H2O = S-(4,8-dimethylnonanoyl)-4'-phosphopantetheine + adenosine 3',5'-bisphosphate + 2 H(+)
Rhea reaction RHEA:67524

Left side:
- 4,8-dimethylnonanoyl-CoA [4,8-dimethylnonanoyl-CoA(4-)]: CHEBI:77061; formula C32H52N7O17P3S, charge -4; SMILES CC(C)CCCC(C)CCC(=O)SCCNC(=O)CCNC(=O)[C@H](O)C(C)(C)COP(=O)([O-])OP(=O)([O-])OC[C@H]1O[C@@H](n2cnc3c(N)ncnc32)[C@H](O)[C@@H]1OP(=O)([O-])[O-]
- H2O [water]: CHEBI:15377; formula H2O, charge 0; SMILES O
Right side:
- S-(4,8-dimethylnonanoyl)-4'-phosphopantetheine [S-4,8-dimethylnonanoyl-4'-phosphopantetheine(2−)]: CHEBI:172385; formula C22H41N2O8PS, charge -2; SMILES CC(C)CCCC(C)CCC(=O)SCCNC(=O)CCNC(=O)[C@H](O)C(C)(C)COP(=O)([O-])[O-]
- adenosine 3',5'-bisphosphate [adenosine 3',5'-bismonophosphate(4−)]: CHEBI:58343; formula C10H11N5O10P2, charge -4; SMILES Nc1ncnc2c1ncn2[C@@H]1O[C@H](COP(=O)([O-])[O-])[C@@H](OP(=O)([O-])[O-])[C@H]1O
- 2 x H(+) [hydron]: CHEBI:15378; formula H, charge 1; SMILES [H+]
Reaction SMILES (left to right): CC(C)CCCC(C)CCC(=O)SCCNC(=O)CCNC(=O)[C@H](O)C(C)(C)COP(=O)([O-])OP(=O)([O-])OC[C@H]1O[C@@H](N2C=NC3=C2N=CN=C3N)[C@H](O)[C@@H]1OP(=O)([O-])[O-].[H]O[H]>>CC(C)CCCC(C)CCC(=O)SCCNC(=O)CCNC(=O)[C@H](O)C(C)(C)COP(=O)([O-])[O-].NC1=NC=NC2=C1N=CN2[C@@H]1O[C@H](COP(=O)([O-])[O-])[C@@H](OP(=O)([O-])[O-])[C@H]1O.[H+].[H+]
Status: approved, chemically balanced.
Gene Ontology function: GO:0010945 coenzyme A diphosphatase activity
Specific form of: an acyl-CoA + H2O = an acyl-4'-phosphopantetheine + adenosine 3',5'-bisphosphate + 2 H(+) (RHEA:50044)

Enzymes curated in Swiss-Prot (7 proteins, 7 organisms):
- Mus musculus (Mouse): Nudt19, Acyl-coenzyme A diphosphatase NUDT19 (P11930; physiological direction left-to-right; experimental; PMID:16185196)
- Gallus gallus (Chicken): NUDT19, Acyl-coenzyme A diphosphatase NUDT19 (Q5ZL13; physiological direction left-to-right; by similarity)
- Homo sapiens (Human): NUDT19, Acyl-coenzyme A diphosphatase NUDT19 (A8MXV4; physiological direction left-to-right; by similarity)
- Mus caroli (Ryukyu mouse) (Ricefield mouse): Nudt19, Acyl-coenzyme A diphosphatase NUDT19 (Q7M0H3; physiological direction left-to-right; by similarity)
- Mus saxicola (Elliot's brown spiny mouse) (Rock-loving mouse): Nudt19, Acyl-coenzyme A diphosphatase NUDT19 (Q7M0H4; physiological direction left-to-right; by similarity)
- Rattus norvegicus (Rat): Nudt19, Acyl-coenzyme A diphosphatase NUDT19 (Q6AYD9; physiological direction left-to-right; by similarity)
- Xenopus laevis (African clawed frog): nudt19, Acyl-coenzyme A diphosphatase NUDT19 (Q5PQ50; physiological direction left-to-right; by similarity)

Literature: PMID:16185196
